Kinetic measurements of one enzymatic reaction
Rattus norvegicus: alpha-L-fucosidase (EC 3.2.1.51), Fuca1 (P17164). Source: Effects of several alcohols on glycosidase activities in rat liver and brain (PMID 1499277).
  forward direction; tissue liver; pH 4.5, 37 °C; Km(p-Nitrophenyl-alpha-L-fucoside) 8e-05 ± 1e-05 M, concentration(p-Nitrophenyl-alpha-L-fucoside) 1e-05 to 0.0004 M, Vmax 1.283e-08 ± 3.167e-09 katal g^-1
  forward direction; tissue liver; pH 4.5, 37 °C; Km(p-Nitrophenyl-alpha-L-fucoside) 0.00026 ± 2e-05 M, Vmax 1.5e-08 ± 4.333e-09 katal g^-1, concentration(p-Nitrophenyl-alpha-L-fucoside) 0.0008 to 0.005 M
  forward direction; tissue liver; pH 4.5, 37 °C; Km(p-Nitrophenyl-alpha-L-fucoside) 8e-05 ± 1e-05 M, Vmax 1.2e-08 ± 6.667e-10 katal g^-1, concentration(p-Nitrophenyl-alpha-L-fucoside) 1e-05 to 0.0004 M
  forward direction; tissue liver; pH 4.5, 37 °C; Vmax 1.633e-08 ± 2.167e-09 katal g^-1, Km(p-Nitrophenyl-alpha-L-fucoside) 0.00026 ± 0.00012 M, concentration(p-Nitrophenyl-alpha-L-fucoside) 0.0008 to 0.005 M
  forward direction; tissue liver; pH 4.5, 37 °C; concentration(p-Nitrophenyl-alpha-L-fucoside) 0.0008 to 0.005 M, Vmax 1.583e-08 ± 3.833e-09 katal g^-1, Km(p-Nitrophenyl-alpha-L-fucoside) 0.00026 ± 4e-05 M
  forward direction; tissue liver; pH 4.5, 37 °C; concentration(p-Nitrophenyl-alpha-L-fucoside) 1e-05 to 0.0004 M, Km(p-Nitrophenyl-alpha-L-fucoside) 8e-05 ± 1e-05 M, Vmax 1.25e-08 ± 2.833e-09 katal g^-1
  forward direction; tissue liver; pH 4.5, 37 °C; Km(p-Nitrophenyl-alpha-L-fucoside) 0.0001 ± 1e-05 M, Vmax 1.517e-08 ± 2.167e-09 katal g^-1, concentration(p-Nitrophenyl-alpha-L-fucoside) 1e-05 to 0.0004 M
  forward direction; tissue liver; pH 4.5, 37 °C; Km(p-Nitrophenyl-alpha-L-fucoside) 0.00016 ± 4e-05 M, Vmax 1.7e-08 ± 3.5e-09 katal g^-1, concentration(p-Nitrophenyl-alpha-L-fucoside) 0.0008 to 0.005 M
  forward direction; tissue liver; pH 4.5, 37 °C; Vmax 1.467e-08 ± 2e-09 katal g^-1, concentration(p-Nitrophenyl-alpha-L-fucoside) 0.0008 to 0.005 M, Km(p-Nitrophenyl-alpha-L-fucoside) 0.00022 ± 2e-05 M
  forward direction; tissue liver; pH 4.5, 37 °C; Km(p-Nitrophenyl-alpha-L-fucoside) 8e-05 ± 2e-05 M, concentration(p-Nitrophenyl-alpha-L-fucoside) 1e-05 to 0.0004 M, Vmax 1.133e-08 ± 3.333e-10 katal g^-1
  forward direction; tissue brain; pH 4.5, 37 °C; Vmax 7.333e-09 ± 5e-10 katal g^-1, concentration(p-Nitrophenyl-alpha-L-fucoside) 1e-05 to 0.0004 M, Km(p-Nitrophenyl-alpha-L-fucoside) 6e-05 ± 0 M
  forward direction; tissue brain; pH 4.5, 37 °C; concentration(p-Nitrophenyl-alpha-L-fucoside) 1e-05 to 0.0004 M, Km(p-Nitrophenyl-alpha-L-fucoside) 6e-05 ± 0 M, Vmax 7.667e-09 ± 1.667e-10 katal g^-1
  forward direction; tissue brain; pH 4.5, 37 °C; concentration(p-Nitrophenyl-alpha-L-fucoside) 1e-05 to 0.0004 M, Vmax 6.333e-09 ± 3.333e-10 katal g^-1, Km(p-Nitrophenyl-alpha-L-fucoside) 6e-05 ± 0 M
  forward direction; tissue brain; pH 4.5, 37 °C; Vmax 6.667e-09 ± 1.333e-09 katal g^-1, concentration(p-Nitrophenyl-alpha-L-fucoside) 1e-05 to 0.0004 M, Km(p-Nitrophenyl-alpha-L-fucoside) 6e-05 ± 1e-05 M
  forward direction; tissue brain; pH 4.5, 37 °C; concentration(p-Nitrophenyl-alpha-L-fucoside) 1e-05 to 0.0004 M, Km(p-Nitrophenyl-alpha-L-fucoside) 6e-05 ± 0 M, Vmax 6e-09 ± 1.333e-09 katal g^-1
  forward direction; tissue brain; pH 4.5, 37 °C; Km(p-Nitrophenyl-alpha-L-fucoside) 0.001 ± 0.00026 M, concentration(p-Nitrophenyl-alpha-L-fucoside) 0.0008 to 0.005 M, Vmax 1.3e-08 ± 1.667e-10 katal g^-1
  forward direction; tissue brain; pH 4.5, 37 °C; Km(p-Nitrophenyl-alpha-L-fucoside) 0.00094 ± 0.00026 M, concentration(p-Nitrophenyl-alpha-L-fucoside) 0.0008 to 0.005 M, Vmax 1.4e-08 ± 3.333e-10 katal g^-1
  forward direction; tissue brain; pH 4.5, 37 °C; Km(p-Nitrophenyl-alpha-L-fucoside) 0.00117 ± 0.0003 M, Vmax 1.467e-08 ± 1.833e-09 katal g^-1, concentration(p-Nitrophenyl-alpha-L-fucoside) 0.0008 to 0.005 M
  forward direction; tissue brain; pH 4.5, 37 °C; Vmax 1.4e-08 ± 1.667e-10 katal g^-1, concentration(p-Nitrophenyl-alpha-L-fucoside) 0.0008 to 0.005 M, Km(p-Nitrophenyl-alpha-L-fucoside) 0.0008 ± 1e-05 M
  forward direction; tissue brain; pH 4.5, 37 °C; Vmax 1.533e-08 ± 2e-09 katal g^-1, concentration(p-Nitrophenyl-alpha-L-fucoside) 0.0008 to 0.005 M, Km(p-Nitrophenyl-alpha-L-fucoside) 0.00084 ± 0.00015 M
Sulfolobus solfataricus: alpha-L-fucosidase (EC 3.2.1.51), fucA1 (Q97UG1), fucA1 (Q97UG2). Source: Identification of the catalytic nucleophile of the family 29 alpha-L-fucosidase from Sulfolobus solfataricus via chemical rescue of an inactive mutant (PMID 12911294).
  forward direction; pH 6.5, 65 °C; kcat 287 ± 11 s^-1, concentration(p-Nitrophenyl-alpha-L-fucoside) 0 to 0.001 M, kcat/Km(p-Nitrophenyl-alpha-L-fucoside) 1.025e+07 M^-1 s^-1, Km(p-Nitrophenyl-alpha-L-fucoside) 2.8e-05 ± 4e-06 M
Sulfolobus solfataricus: alpha-L-fucosidase (EC 3.2.1.51), fucA1 (Q97UG2), fucA1 (Q97UG1). Source: Identification of the catalytic nucleophile of the family 29 alpha-L-fucosidase from Sulfolobus solfataricus via chemical rescue of an inactive mutant (PMID 12911294).
  forward direction
  values for wildtype, pH 6.5, 65.0 °C: Km(p-Nitrophenyl-alpha-L-fucoside) 2.8e-05 M, kcat(p-Nitrophenyl-alpha-L-fucoside) 287 s^-1, kcat/Km(p-Nitrophenyl-alpha-L-fucoside) 1.025e+07 M^-1 s^-1
  values for mutant Asp242Gly, pH 6.5, 65.0 °C: Km(p-Nitrophenyl-alpha-L-fucoside) 0.00019 M, kcat(p-Nitrophenyl-alpha-L-fucoside) 9.66 s^-1, kcat/Km(p-Nitrophenyl-alpha-L-fucoside) 5.155e+04 M^-1 s^-1
  values for mutant Asp242Gly, pH 4.0, 65.0 °C: Km(p-Nitrophenyl-alpha-L-fucoside) 0.00103 M, kcat(p-Nitrophenyl-alpha-L-fucoside) 5.91 s^-1, kcat/Km(p-Nitrophenyl-alpha-L-fucoside) 5760 M^-1 s^-1

Reaction: H2O + p-Nitrophenyl-alpha-L-fucoside <-> L-Fucose + p-Nitrophenol (SABIO-RK)